MNXR158509: Very-Long-Chain 3-Oxoacyl Coenzyme A Reductase

Reaction: H(+) + NADPH + 3-oxo-(11Z)-docosenoyl-CoA = NADP(+) + (3S)-hydroxy-(11Z)-docosenoyl-CoA
Mass and charge balanced.
Compounds:
- H(+) (MNXM1; mnx:PROTON), H, charge 1, SMILES [H+]
- NADPH (MNXM738702; chebi:57783), C21H26N7O17P3, charge -4, SMILES NC(=O)C1=CN([C@@H]2O[C@H](COP(=O)([O-])OP(=O)([O-])OC[C@H]3O[C@@H](N4C=NC5=C4N=CN=C5N)[C@H](OP(=O)([O-])[O-])[C@@H]3O)[C@@H](O)[C@H]2O)C=CC1
- 3-oxo-(11Z)-docosenoyl-CoA (MNXM744546; chebi:232890), C43H70N7O18P3S, charge -4, SMILES CCCCCCCCCC/C=C\CCCCCCCC(=O)CC(=O)SCCNC(=O)CCNC(=O)[C@H](O)C(C)(C)COP(=O)([O-])OP(=O)([O-])OC[C@H]1O[C@@H](N2C=NC3=C2N=CN=C3N)[C@H](O)[C@@H]1OP(=O)([O-])[O-]
- NADP(+) (MNXM5; chebi:58349), C21H25N7O17P3, charge -3, SMILES NC(=O)C1=CC=C[N+]([C@@H]2O[C@H](COP(=O)([O-])OP(=O)([O-])OC[C@H]3O[C@@H](N4C=NC5=C4N=CN=C5N)[C@H](OP(=O)([O-])[O-])[C@@H]3O)[C@@H](O)[C@H]2O)=C1
- (3S)-hydroxy-(11Z)-docosenoyl-CoA (MNXM744532; chebi:232889), C43H72N7O18P3S, charge -4, SMILES CCCCCCCCCC/C=C\CCCCCCC[C@H](O)CC(=O)SCCNC(=O)CCNC(=O)[C@H](O)C(C)(C)COP(=O)([O-])OP(=O)([O-])OC[C@H]1O[C@@H](N2C=NC3=C2N=CN=C3N)[C@H](O)[C@@H]1OP(=O)([O-])[O-]

The same reaction in each source database:
- BiGG HMR_2354 (Very-Long-Chain 3-Oxoacyl Coenzyme A Reductase): Nicotinamide adenine dinucleotide phosphate + 3(S)-Hydroxy-11Cis-Docosenoyl Coenzyme A = H+ + Nicotinamide adenine dinucleotide phosphate - reduced + 3-Oxo-11Cis-Docosenoyl Coenzyme A
